Caption: A simplified metabolic pathway map highlighting the compounds that were upregulated (red) or downregulated (blue) between ovulatory females (OF) and preovulatory females (POF). The numbers in the brackets represent the fold change between the two groups (Color figure online)
Paper: Liver metabolomic profiles of sea lamprey (Petromyzon marinus) are influenced by sex and maturation stages. Sonam Tamrakar, et al. Metabolomics. 2025 May 17;21(3). PMC12085385, F3
Pathway figure: Simplified metabolic pathway map highlighting the compounds that were upregulated (red) or downregulated (blue) between ovulatory females (OF) and preovulatory females (POF)
